Organism: Flavobacteria
Source: RegPrecise 3
Regulator type: Transcription factor
Genomes: Leeuwenhoekiella blandensis MED217 (8 genes); Gramella forsetii KT0803 (9 genes)
Most common sites: CGTTATATTCGCTAAAACATAACG, CGATATATATACAAATACATAACG

Regulated gene orthologs, most conserved first:
- moeA (Molybdopterin biosynthesis protein MoeA): 2 of 2 genomes (MED217_08765, orf449)
- moaD (Molybdenum cofactor biosynthesis protein MoaD): 2 of 2 genomes (MED217_08750, orf444)
- moeB (Molybdopterin biosynthesis protein MoeB): 2 of 2 genomes (MED217_08745, orf445)
- moaE (Molybdenum cofactor biosynthesis protein MoaE): 2 of 2 genomes (MED217_08740, orf446)
- moaCB (Molybdenum cofactor biosynthesis fusion protein MoaC/MoaB): 2 of 2 genomes (MED217_08735, orf447)
- moaA (Molybdenum cofactor biosynthesis protein MoaA): 2 of 2 genomes (MED217_08730, orf448)
- modE2 (Molybdate-responsive transcriptional regulator ModE2, ModE family): 1 of 2 genomes (MED217_08760)
- mobA (Molybdopterin-guanine dinucleotide biosynthesis protein MobA): 1 of 2 genomes (MED217_08755)
- iscS (Cysteine desulfurase (EC 2.8.1.7)): 1 of 2 genomes (orf441)
- orf442 (Putative dehydrogenase): 1 of 2 genomes (orf442)

Regulog: ModE2 - Flavobacteria
Biological process: Molybdopterin biosynthesis
Effector: Molybdate
Regulator family: ModE
